# High-throughput cluster 283
Organism: Saccharomyces cerevisiae S288C
Source: YHTP2008, clusters from affinity purification and mass spectrometry

Subunits:
- RTG1
- RTG3

Related known complex: RTG complex 